pept-1, Protein PEPT-1 (Caenorhabditis elegans)

Lipid-related gene in the LIPID MAPS Proteome Database (LMP008039). Gene ID 180919. UniProt Q21219.

Synonyms: CELE_K04E7.2
Alternate names: Protein PEPT-1
Disruption Phenotype: Mutant worms have decreased body size, high fat stores, increased uptake of fatty acids, reduced brood size, retarded postembryonic growth, extended reproductive life span and increased resistance to stress. RNAi-mediated knockdown of the protein results in impaired synthesis of long-chain and polyunsaturated fatty acids. Pharyngeal pumping rate is similar to wild type but simultaneous knockdown with nhx-2 results in reduced rate of pharyngeal pumping and slightly higher acidic intestinal pH. {ECO:0000269 PubMed:12939266, ECO:0000269 PubMed:15155758, ECO:0000269 PubMed:18676815, ECO:0000269 PubMed:19621081, ECO:0000269 PubMed:19844570, ECO:0000269 PubMed:20550516}.
Function: Low-affinity peptide transporter that is necessary for proton-dependent uptake of di- or tripeptides, and to a minor extent tetrapeptides, in the intestine. Transport is independent of sodium and chloride ions. Controls the uptake of dietary fatty acids, plays a role in fatty acid synthesis and is responsible for dipeptide-induced acidification of the intestine. Regulates cellular pH differences together with the antiporter protein, nhx- 2. Amino acid uptake and absorption levels influence the insulin signaling/daf-2 and let-363/TOR pathways, subsequently affecting the stress response and longevity of the organism. {ECO:0000269 PubMed:12939266, ECO:0000269 PubMed:15155758, ECO:0000269 PubMed:19621081, ECO:0000269 PubMed:20550516, ECO:0000269 PubMed:21275419, ECO:0000269 PubMed:21980510, ECO:0000269 PubMed:9601088}.
Similarity: Belongs to the PTR2/POT transporter (TC 2.A.17) family. {ECO:0000305}.
Subcellular Location: Apical cell membrane {ECO:0000269 PubMed:12939266, ECO:0000269 PubMed:21980510}; Multi- pass membrane protein {ECO:0000269 PubMed:12939266, ECO:0000269 PubMed:21980510}. Note=Colocalizes with nhx-2 along the apical membrane of the intestinal cells.
Tissue Specificity: Expressed specifically in the intestine. {ECO:0000269 PubMed:12939266}.
Reactome pathways: Proton/oligonucleotide cotransporters; SLC-mediated transmembrane transport; Transmembrane transport of small molecules; Transport of inorganic cations/anions and amino acids/oligopeptides
GO function: dipeptide transporter activity (IMP)
GO process: amino acid homeostasis (IMP); determination of adult lifespan (IGI); dipeptide transport (IMP); lipid storage (IMP); negative regulation of fatty acid transport (IMP); nematode larval development (IMP); positive regulation of growth rate (IMP); positive regulation of multicellular organism growth (IMP); protein transport (IEA); regulation of endoplasmic reticulum unfolded protein response (IMP); regulation of pH (IGI); regulation of TOR signaling (IMP); reproduction (IMP); response to heat (IMP); response to oxidative stress (IMP)
GO component: apical plasma membrane (IDA); integral component of membrane (IEA)
Domains: Oligopeptide transporter; PTR2 family proton/oligopeptide symporter, conserved site; Proton-dependent oligopeptide transporter family